CAP2 (CAP, adenylate cyclase-associated protein, 2 (yeast))
Signalling relations curated in SPIKE. Organism: Homo sapiens.

- Interacts with: CAP1 (IP) [PMID 16189514]; HCLS1 (IP) [PMID 16713569]; YWHAE (Y2H) [PMID 20936779]; PSPH (Y2H) [PMID 17145710]; PRPF40A (IP) [PMID 15231748, 16713569]